Curated chemical-gene interactions, Comparative Toxicogenomics Database
Organism: Rattus norvegicus

Interactions in context:
- the compound binds to and results in increased activity of ADRB3 protein (PMID 11711302)

Compound: 2-(4-(2-(((1,2)-2-hydroxy-2-(4-hydroxyphenyl)-1-methylethyl)amino)ethyl)phenoxy)-2-methylpropionic acid (MeSH C449119)
